Drug: Gentamicin (BAN)
KEGG drug D08013

[Properties]
  Formula: C21H43N5O7
  Exact mass: 477.3162
  Mol weight: 477.60
  Source: Micromonospora echinospora

[Efficacy]
  Antibacterial, Protein biosynthesis inhibitor

[Targets]
  30S ribosomal subunit

[Pathways of the targets]
  Ribosome (ko03010)

[Class]
  Antibacterial
  DG01447  Aminoglycoside antibiotic

[Classification]
  Anatomical Therapeutic Chemical (ATC) classification > D DERMATOLOGICALS > D06 ANTIBIOTICS AND CHEMOTHERAPEUTICS FOR DERMATOLOGICAL USE > D06A ANTIBIOTICS FOR TOPICAL USE > D06AX Other antibiotics for topical use > D06AX07 Gentamicin
  Anatomical Therapeutic Chemical (ATC) classification > J ANTIINFECTIVES FOR SYSTEMIC USE > J01 ANTIBACTERIALS FOR SYSTEMIC USE > J01G AMINOGLYCOSIDE ANTIBACTERIALS > J01GB Other aminoglycosides > J01GB03 Gentamicin
  Anatomical Therapeutic Chemical (ATC) classification > S SENSORY ORGANS > S01 OPHTHALMOLOGICALS > S01A ANTIINFECTIVES > S01AA Antibiotics > S01AA11 Gentamicin
  Anatomical Therapeutic Chemical (ATC) classification > S SENSORY ORGANS > S02 OTOLOGICALS > S02A ANTIINFECTIVES > S02AA Antiinfectives > S02AA14 Gentamicin
  Anatomical Therapeutic Chemical (ATC) classification > S SENSORY ORGANS > S03 OPHTHALMOLOGICAL AND OTOLOGICAL PREPARATIONS > S03A ANTIINFECTIVES > S03AA Antiinfectives > S03AA06 Gentamicin
  Drug groups > Antibacterial > DG01447  Aminoglycoside antibiotic > DG00401  Gentamicin
  Antimicrobials > Antibacterials > Protein biosynthesis inhibitor > Aminoglycoside

[Comment]
  ATC code: D06AX07 J01GB03 S01AA11 S02AA14 S03AA06
  Chemical structure group: DG00401
  Product (DG00401): D01063<JP/US>

[Cross-references]
  CAS: 1403-66-3
  PubChem: 96024706
  LigandBox: D08013
  NIKKAJI: J4.074F
